Relations of Homo sapiens TMEM138 in Comparative Toxicogenomics Database, through Pathway Commons

TMEM138 is affected by (-)-epigallocatechin 3-gallate [PMID 22079256]; 2,3,7,8-tetrachlorodibenzodioxine [PMID 20106945, 21570461, 22298810, 26159488]; Resveratrol [PMID 23557933]; aflatoxin B1 [PMID 27153756]; benzo[a]pyrene [PMID 20106945]; benzo[a]pyrene diol epoxide I [PMID 19150397]; cadmium atom [PMID 35301059]; cisplatin [PMID 27392435]; copper(II) sulfate [PMID 19549813]; flame retardant [PMID 27219277]; leflunomide [PMID 28988120]; methylarsonous acid [PMID 23487506]; paracetamol [PMID 21420995, 22230336, 33387578]; perfluorohexanesulfonic acid [PMID 25812627]; perfluorononanoic acid [PMID 25812627]; perfluorooctane-1-sulfonic acid [PMID 25812627]; perfluorooctanoic acid [PMID 25812627]; potassium chromate [PMID 22079256]; quercetin [PMID 21632981]; sunitinib [PMID 31533062]; valproic acid [PMID 23179753, 29154799]; vorinostat [PMID 27188386].